Caption: Liver autophagy and hyperammonemia. In hepatocytes under normal conditions (left): i) MTORC1, involved in a major signaling pathway controlling autophagy, is regulated by various signals including growth factors, energy and nutrients such as amino acids (AA) and alpha-ketoglutarate (a-KG); and ii) ammonia (NH +) is cleared by synthesis of urea through the urea cycle and glutamine (Gln) by GLUL/glutamine synthetase. During hyperammonemia (right), ammonia-induced depletion of a-KG and its consequent inhibition of MTORC1 induce autophagy. Metabolite recycling induced by increased autophagy makes ammonia removal more efﬁcient because it stimulates ureagenesis by furnishing key urea cycle intermediates (aspartate [Asp] and glutamate [Glu]), acetyl-coA, and ATP. Autophagy enhancement by gene transfer of Tfeb or treatments with the autophagy enhancers rapamycin (Rapa) and Tat-beclin 1 (TB-1), increases ureagenesis and can be exploited to reduce hyperammonemia.
Paper: Targeting autophagy for therapy of hyperammonemia. Leandro R. Soria, et al. Autophagy. 2018;14(7):1273-1275. PMC6103655, F1
Pathway figure: Liver autophagy and hyperammonemia
